Pathway: tetrahydrofolate interconversion
Organism: Petrotoga mobilis (strain DSM 10674 / SJ95)

Class: One-carbon metabolism

Member: Formate--tetrahydrofolate ligase, gene fhs (Pmob_1756), UniProt A9BIV8, EC 6.3.4.3
  (6S)-5,6,7,8-tetrahydrofolate + formate + ATP = (6R)-10-formyltetrahydrofolate + ADP + phosphate [RHEA:20221]
  Evidence for the pathway: by sequence model
Member: Bifunctional protein FolD, gene folD (Pmob_1757), UniProt A9BIV9, EC 1.5.1.5, 3.5.4.9
  (6R)-5,10-methylene-5,6,7,8-tetrahydrofolate + NADP(+) = (6R)-5,10-methenyltetrahydrofolate + NADPH [RHEA:22812]
  (6R)-5,10-methenyltetrahydrofolate + H2O = (6R)-10-formyltetrahydrofolate + H(+) [RHEA:23700]
  Evidence for the pathway: by sequence model
Member: Serine hydroxymethyltransferase, gene glyA (Pmob_1468), UniProt A9BIK8, EC 2.1.2.1
  (6R)-5,10-methylene-5,6,7,8-tetrahydrofolate + glycine + H2O = (6S)-5,6,7,8-tetrahydrofolate + L-serine [RHEA:15481]
  Cofactors: pyridoxal 5'-phosphate
  Location: Cytoplasm
  Evidence for the pathway: by sequence model
